TBC1D10C (TBC1 domain family, member 10C)
Signalling relations curated in SPIKE. Organism: Homo sapiens.

- Upstream: MYC inhibits (-) TBC1D10C by transcription regulation. MYC putative target genes [Zeller 2006, PMID 17093053]
- Upstream: CREB1 activates (+) TBC1D10C by transcription regulation. CREB1 TF target genes [Sherman 2010, PMID 20864035]